Enolase (gene ENO, UniProt A0Q5J9, HMDBP13237); also called 2-phospho-D-glycerate hydro-lyase, 2-phosphoglycerate dehydratase

Organism: Francisella tularensis subsp. novicida U112
EC: 4.2.1.11
Specific function: Catalyzes the reversible conversion of 2-phosphoglycerate into phosphoenolpyruvate. It is essential for the degradation of carbohydrates via glycolysis.
Domains: Enolase_C (PF00113), Enolase_N (PF03952)

Pathways
Biosynthesis of amino acids (map01230); Biosynthesis of secondary metabolites (map01110); Carbon metabolism (map01200); glycolysis; Glycolysis / Gluconeogenesis (map00010); Methane metabolism (map00680); Microbial metabolism in diverse environments (map01120); RNA degradation (map03018)

Gene Ontology
Biological process: glycolysis
Cellular component: cell surface; extracellular region; phosphopyruvate hydratase complex
Molecular function: magnesium ion binding; phosphopyruvate hydratase activity

References
PMID 17550600